UBE2V2: pathway-derived functional interactions
Reactome functional interaction network. Organism: Homo sapiens.

- UBE2V2 acts on [catalysis, shared input] SUMO2, UBE2I.
- UBE2V2 acts on and is acted on by [catalysis, same complex, shared input] HLTF, PCNA, RAD18, RPS27A, SHPRH, UBA52, UBB, UBC, UBE2B, UBE2N.
- UBE2V2 is acted on by [catalysis, same complex, shared input] CHEK2.
- UBE2V2 is acted on by [catalysis] PPP5C, RNF111, RNF4.
- UBE2V2 is functionally linked, without direction, to [same complex, shared input] ABRAXAS1, ATM, BABAM1, BABAM2, BARD1, BRCA1, BRCC3, DCLRE1C, H2AX, H3-4, H4C1, HERC2, KAT5, KDM4A, KDM4B, MDC1, MRE11, NBN, NSD2, PAXIP1, PIAS4, RAD50, RIF1, RNF168, RNF8, TP53BP1, UIMC1.
- UBE2V2 is functionally linked, without direction, to [shared input] CETN2, CHD1L, CUL4A, CUL4B, DDB1, DDB2, ERCC2, ERCC3, GTF2H1, GTF2H2, GTF2H3, GTF2H4, GTF2H5, PARP1, RAD23B, RBX1, SUMO1, SUMO3, XPA, XPC, XRCC5, XRCC6.